1-O-alkylglycerone 3-phosphate
==============================

SwissLipids class SLM:000000572.
Parent class: Glycerophospholipids
Formula: C3H4O6PR
SMILES: [O-]P([O-])(=O)OCC(=O)CO[*]
ChEBI: CHEBI:73315
Lipid structures in the class: 9